Alanine, aspartate and glutamate metabolism

ModelSEED model template for Gram-positive bacteria, version 7. Each reaction is followed by the functional roles that bring it into a model.

H2O + L-Glutamine => NH3 + L-Glutamate (rxn00189; conditional)
  requires: Glutamine amidotransferase chain of NAD synthetase AND Carbamoyl-phosphate synthase large chain B (EC 6.3.5.5) AND Carbamoyl-phosphate synthase small chain (EC 6.3.5.5) AND Carbamoyl-phosphate synthase large chain (EC 6.3.5.5) AND Glutaminase (EC 3.5.1.2)
L-Glutamate + H+ => CO2 + GABA (rxn00194; conditional)
  requires: Glutamate decarboxylase, mammalian 65 kDa isoform (EC 4.1.1.15) OR Glutamate decarboxylase (EC 4.1.1.15) OR Glutamate decarboxylase, eukaryotic type (EC 4.1.1.15)
2-Oxoglutarate + GABA <=> L-Glutamate + 4-Oxobutanoate (rxn01204; conditional)
  requires: Gamma-aminobutyrate:alpha-ketoglutarate aminotransferase (EC 2.6.1.19)
H2O + NAD + 4-Oxobutanoate => NADH + Succinate + 2 H+ (rxn00508; conditional)
  requires: Succinate-semialdehyde dehydrogenase [NAD] (EC 1.2.1.24)
H2O + 2-Oxosuccinamate <=> NH3 + Oxaloacetate (rxn00254; conditional)
Oxaloacetate + L-Alanine <=> Pyruvate + L-Aspartate (rxn00282; conditional)
2-Oxoglutarate + L-Aspartate <=> L-Glutamate + Oxaloacetate (rxn00260; conditional)
  requires: Aspartate aminotransferase (EC 2.6.1.1) OR Biosynthetic Aromatic amino acid aminotransferase alpha (EC 2.6.1.57) OR Biosynthetic Aromatic amino acid aminotransferase beta (EC 2.6.1.57) OR Aspartate aminotransferase (AspB-4) (EC 2.6.1.1) OR Aspartate aminotransferase (AspB-44) (EC 2.6.1.1)
2-Oxoglutarate + L-Alanine <=> Pyruvate + L-Glutamate (rxn00191; conditional)
  requires: Glutamate-pyruvate aminotransferase (EC 2.6.1.2) OR Glutamate-pyruvate aminotransferase AlaC (EC 2.6.1.2) OR alanine transaminase (EC 2.6.1.2)
Pyruvate + L-Glutamine <=> L-Alanine + 2-Oxoglutaramate (rxn00415; conditional)
H2O + 2-Oxoglutaramate <=> NH3 + 2-Oxoglutarate (rxn00200; conditional)
H2O + 2 H+ + N-Carbamoyl-L-aspartate => CO2 + NH3 + L-Aspartate (rxn00341; conditional)
H2O + O2 + L-Aspartate => NH3 + H2O2 + Oxaloacetate (rxn00262; conditional)
  requires: L-aspartate oxidase (EC 1.4.3.16) OR L-amino-acid oxidase (EC 1.4.3.2)
2 H2O + NAD + 1-Pyrroline-5-carboxylate <=> NADH + L-Glutamate + H+ (rxn00503; conditional)
H2O + ATP + L-Aspartate + L-Glutamine => PPi + AMP + L-Glutamate + 2 H+ + L-Asparagine (rxn00416; conditional)
  requires: Asparagine synthetase [glutamine-hydrolyzing] (EC 6.3.5.4) OR Asparagine synthetase [glutamine-hydrolyzing] (EC 6.3.5.4) YisO OR Asparagine synthetase [glutamine-hydrolyzing] (EC 6.3.5.4) AsnB OR Asparagine synthetase [glutamine-hydrolyzing] (EC 6.3.5.4) AsnH
H2O + L-Asparagine => NH3 + L-Aspartate (rxn00342; conditional)
  requires: L-asparaginase (EC 3.5.1.1) OR L-asparaginase I, cytoplasmic (EC 3.5.1.1) OR L-glutaminase-L-asparaginase (EC 3.5.1.38)
L-Aspartate + H+ => CO2 + L-Alanine (rxn00279; conditional)
  requires: L-aspartate beta-decarboxylase (EC 4.1.1.12)
L-Alanine + Glyoxalate <=> Pyruvate + Glycine (rxn00272; conditional)
  requires: L-alanine:glyoxylate aminotransferase (EC 2.6.1.44)
H2O + NAD + L-Alanine <=> NADH + NH3 + Pyruvate + H+ (rxn00278; conditional)
  requires: Alanine dehydrogenase (EC 1.4.1.1)
2 H2O + NADP + 1-Pyrroline-5-carboxylate <=> NADPH + L-Glutamate + H+ (rxn00504; conditional)
  requires: Delta-1-pyrroline-5-carboxylate dehydrogenase (EC 1.2.1.88)
H2O + L-Glutamine + PRPP => PPi + L-Glutamate + H+ + 5-Phosphoribosylamine (rxn00790; conditional)
  requires: Amidophosphoribosyltransferase (EC 2.4.2.14)
H2O + O2 + D-Aspartate => NH3 + H2O2 + Oxaloacetate (rxn00263; conditional)
ATP + NH3 + L-Aspartate => PPi + AMP + 2 H+ + L-Asparagine (rxn00340; conditional)
  requires: Aspartate--ammonia ligase (EC 6.3.1.1)
Acetyl-CoA + L-Aspartate => CoA + H+ + N-Acetyl-L-aspartate (rxn00344; conditional)
H2O + N-Acetyl-L-aspartate <=> Acetate + L-Aspartate (rxn00345; conditional)
  requires: Probable aspartoacylase (EC 3.5.1.15) OR aspartoacylase (EC 3.5.1.15)
L-Aspartate <=> NH3 + Fumarate (rxn00347; conditional)
  requires: Aspartate ammonia-lyase (EC 4.3.1.1)
Adenylosuccinate <=> AMP + Fumarate (rxn00800; conditional)
  requires: Adenylosuccinate lyase (EC 4.3.2.2) OR SAICAR lyase (EC 4.3.2.2)
L-Argininosuccinate <=> L-Arginine + Fumarate (rxn00802; conditional)
  requires: Argininosuccinate lyase (EC 4.3.2.1)
L-Aspartate <=> D-Aspartate (rxn00348; conditional)
  requires: Aspartate racemase (EC 5.1.1.13)
H2O + NADP + 4-Oxobutanoate => NADPH + Succinate + 2 H+ (rxn00509; conditional)
  requires: Succinate-semialdehyde dehydrogenase [NADP+] (EC 1.2.1.16)
GTP + L-Aspartate + IMP => Phosphate + GDP + 2 H+ + Adenylosuccinate (rxn00838; conditional)
  requires: Adenylosuccinate synthetase (EC 6.3.4.4)
ATP + L-Aspartate + Citrulline => PPi + AMP + 2 H+ + L-Argininosuccinate (rxn01434; conditional)
  requires: Argininosuccinate synthase (EC 6.3.4.5)